Richards2016 - Genome-scale metabolic reconstruction of Methanococcus maripaludis (iMR539) (BioModels BIOMD0000001099): Coenzyme M Biosynthesis
Organism: Methanococcus maripaludis
5 reactions and 5 genes.

1. (2R)-O-phospho-3-sulfolactate sulfo-lyase (rxn07307[c0]), EC 4.4.1.19
   Sulfite + Phosphoenolpyruvate => (2R)-Phosphosulfolactate  (cytosol)
   Genes: MMP0273

2. (R)-2-phospho-3-sulfolactate phosphohydrolase (rxn04036[c0]), EC 3.1.3.71
   H2O + (2R)-Phosphosulfolactate => H+ + Phosphate + (2R)-3-Sulfolactate  (cytosol)
   Genes: MMP0161

3. (R)-2-hydroxyacid:NAD+ oxidoreductase (rxn04934[c0]), EC 1.1.1.272
   NAD + (2R)-3-Sulfolactate <=> H+ + NADH + 3-Sulfopyruvate  (cytosol)
   Genes: MMP1133

4. sulfopyruvate carboxy-lyase (rxn04026[c0]), EC 4.1.1.79
   H+ + 3-Sulfopyruvate => CO2 + Sulfoacetaldehyde  (cytosol)
   Genes: MMP0411 and MMP1689

5. Coenzyme M synthesis (COMs)
   H2S + H2 + Sulfoacetaldehyde => H2O + CoM  (cytosol)

Genes: MMP0273, MMP0411, MMP1689, MMP1133, MMP0161